MNXR205206: reaction in the MetaNetX namespace

Reaction: GDP (MNXM1103285) + hyodeoxycholate (MNXM1108052) = GDP-L-fucose (MNXM1364175) + Fuc-alpha1->2Gal-beta1->3GlcNAc-beta1->3Gal-beta1->4Glc-beta1-1Cer (MNXM1563781)
Not balanced or not checked.
Compounds:
- GDP (MNXM1103285; chebi:58189), C10H12N5O11P2, charge -3, SMILES NC1=NC2=C(N=CN2[C@@H]2O[C@H](COP(=O)([O-])OP(=O)([O-])[O-])[C@@H](O)[C@H]2O)C(=O)N1
- hyodeoxycholate (MNXM1108052; chebi:58875), C24H39O4, charge -1, SMILES C[C@H](CCC(=O)[O-])[C@H]1CC[C@H]2[C@@H]3C[C@H](O)[C@@H]4C[C@H](O)CC[C@]4(C)[C@H]3CC[C@]12C
- GDP-L-fucose (MNXM1364175; chebi:17009), C16H25N5O15P2, charge 0, SMILES C[C@@H]1OC(OP(=O)(O)OP(=O)(O)OC[C@H]2O[C@@H](N3C=NC4=C3N=C(N)NC4=O)[C@H](O)[C@@H]2O)[C@@H](O)[C@H](O)[C@@H]1O
- Fuc-alpha1->2Gal-beta1->3GlcNAc-beta1->3Gal-beta1->4Glc-beta1-1Cer (MNXM1563781; vmhM:M02195), C51H89N2O27*, charge 0, SMILES [*]C(=O)N[C@@H](CO[C@@H]1O[C@H](CO)[C@@H](O[C@@H]2O[C@H](CO)[C@H](O)[C@H](O[C@@H]3O[C@H](CO)[C@@H](O)[C@H](O[C@@H]4O[C@H](CO)[C@H](O)[C@H](O)[C@H]4O[C@@H]4O[C@@H](C)[C@@H](O)[C@@H](O)[C@@H]4O)[C@H]3NC(C)=O)[C@H]2O)[C@H](O)[C@H]1O)[C@H](O)/C=C/CCCCCCCCCCCCC

The same reaction in each source database:
- VMH HMR_0871: GDP-L-fucose(2-) + Fuc-alpha1->2Gal-beta1->3GlcNAc-beta1->3Gal-beta1->4Glc-beta1-1Cer => GDP + Leb glycolipid ((Gal)2 (Glc)1 (GlcNAc)1 (LFuc)2 (Cer)1)
